# FARP1
Organism: Homo sapiens
Identifier: Q9Y4F1
Protein name: FERM, ARHGEF and pleckstrin domain-containing protein 1

Regulation collected from pathway and interaction resources:
Signalling regulators without a cited paper, each activates FARP1: GNA12, GNA13 [Cui2007, Wang]
ESR1 (Estrogen receptor) regulates transcription of FARP1 [HTRIdb, PAZAR, ReMap, DoRothEA confidence B; PMID 18414489]

Intercellular roles and location: intracellular, intracellular intercellular related, plasma membrane